One subsystem of Jerby2010_Liver_Metabolism (BioModels MODEL1009150002), a genome-scale metabolic model of an unnamed organism: 10 reactions and 10 genes.

1. Fe(III) reduction (ascorbate)
   L-Ascorbate + 2 Fe3+ -> Dehydroascorbate + 2 Fe2+ + 2 H+  (extracellular)
   Genes: 79901.1

2. 5-Aminolevulinate mitochondrial transport
   5-Amino-4-oxopentanoate [cytoplasm] <-> 5-Amino-4-oxopentanoate [mitochondrion]

3. porphobilinogen synthase, EC 4.2.1.24
   2 5-Amino-4-oxopentanoate -> 2 H2O + H+ + Porphobilinogen  (cytoplasm)
   Genes: (210.1) or (210.2)

4. hydroxymethylbilane synthase, EC 2.5.1.61, 4.3.1.8
   H2O + 4 Porphobilinogen -> Hydroxymethylbilane + 4 Ammonium  (cytoplasm)
   Genes: 3145.1

5. uroporphyrinogen-III synthase, EC 4.2.1.75
   Hydroxymethylbilane -> H2O + Uroporphyrinogen III  (cytoplasm)
   Genes: 7390.1

6. uroporphyrinogen decarboxylase (uroporphyrinogen III), EC 4.1.1.37
   4 H+ + Uroporphyrinogen III -> 4 CO2 + Coproporphyrinogen III  (cytoplasm)
   Genes: 7389.1

7. coproporphyrinogen oxidase (O2 required), EC 1.3.3.3
   Coproporphyrinogen III + 2 H+ + O2 -> 2 CO2 + 2 H2O + Protoporphyrinogen IX  (cytoplasm)
   Genes: 1371.1

8. protoporphyrinogen IX mitochondrial transport
   Protoporphyrinogen IX [cytoplasm] <-> Protoporphyrinogen IX [mitochondrion]

9. protoporphyrinogen oxidase, mitochondrial, EC 1.3.3.4
   3 O2 + 2 Protoporphyrinogen IX -> 6 H2O + 2 Protoporphyrin  (mitochondrion)
   Genes: 5498.1

10. Ferrochelatase, mitochondrial, EC 4.99.1.1
   Fe2+ + Protoporphyrin -> 2 H+ + Protoheme  (mitochondrion)
   Genes: (2235.1) or (2235.2)

Genes: 79901.1, 7390.1, 2235.1, 2235.2, 7389.1, 1371.1, 210.1, 210.2, 3145.1, 5498.1

Subsystem: Heme Biosynthesis